Activation of the IkappaB kinase complex, KEY:IRD5 dimer:KEY

Organism: Drosophila melanogaster
Source: Reactome R-DME-209447

Spatzle (SPZ) dimer binding leads to Toll (TL) receptor homodimerisation and activation.
PMID: 15199954

Parent pathway: Imd pathway

Steps in order:

(1) TAK1-binding protein TAB2 binds to TAK1 kinase
TAK1 + TAB2 => TAB2:TAK1
Compartment: cytosol
Areas in the C-terminal part of TAB2 (not the Zinc-finger domain) bind to TAK1 Ser/Thr kinase.
Where:
  TAB2:TAK1 = complex of TAK1, TAB2
PMID: 16311020, 17158449
Next: step 3

(2) IAP2:BEN:UEV1A E3 ligase complex auto-ubiquitinates
UBI-P63E + UEV1A:BEN:IAP2 => UEV1A:BEN:IAP2:UBI-P63E
Compartment: cytosol
Enzyme or catalyst: IAP2 (Diap2), ubiquitin-protein transferase activity (EC 6.3.2.19)
The Apoptosis 2 Inhibitor (IAP2):Bendless (BEN):UEV1A E3 ubiquitin ligase complex autoubiquitinates, forming Lys63-linked ubiquitin chains.
Where:
  UBI-P63E = any of UBI-P63E 1, UBI-P63E 10, UBI-P63E 11 (RpS27A), UBI-P63E 12 (RpL40), UBI-P63E 2, UBI-P63E 3, UBI-P63E 4, UBI-P63E 5, UBI-P63E 6, UBI-P63E 7, UBI-P63E 8, UBI-P63E 9
  UEV1A:BEN:IAP2 = complex of UEV1A, BEN, IAP2 (Diap2)
  UEV1A:BEN:IAP2:UBI-P63E = complex of UEV1A, BEN, UBI-P63E, IAP2 (Diap2)
Next: step 3

(3) TAB2 binds to ubiquitinated IAP2:BEN:UEV1A E3 ligase complex and activates TAK1 kinase
TAB2:TAK1 + UEV1A:BEN:IAP2:UBI-P63E => UEV1A:BEN:IAP2:UBI-P63E:TAB2:TAK1
Compartment: cytosol
TAB2 in complex with TAK1 kinase binds to the ubiquitin chains emanating from the Apoptosis 2 Inhibitor (IAP2):Bendless (BEN):UEV1A E3 ligase complex. The formation of an E3 ligase:TAB2:TAK1 complex may cause conformational changes to the catalytic domain of TAK1 thus inducing its kinase activity.
Where:
  UEV1A:BEN:IAP2:UBI-P63E:TAB2:TAK1 = complex of UEV1A, TAK1, TAB2, BEN, UBI-P63E, IAP2 (Diap2)
PMID: 16081424, 16894030
Next: step 4

(4) Activated TAK1 kinase is autophosphorylated
ATP + UEV1A:BEN:IAP2:UBI-P63E:TAB2:TAK1 => UEV1A:BEN:IAP2:UBI-P63E:TAB2:Phospho TAK1 + ADP
Compartment: cytosol
Enzyme or catalyst: UEV1A:BEN:IAP2:UBI-P63E:TAB2:TAK1, protein serine/threonine kinase activity (active unit: TAK1) (EC 2.7.11.-)
TAK1 kinase is phosphorylated at Thr171 by another activated TAK1 kinase in an intermolecular autophosphorylation.
Where:
  UEV1A:BEN:IAP2:UBI-P63E:TAB2:Phospho TAK1 = complex of UEV1A, TAB2, BEN, UBI-P63E, IAP2 (Diap2), Phospho TAK1
  Phospho TAK1: with O-phospho-L-threonine at 171
Next: step 5, step 6

(5) Activated phosphorylated TAK1 kinase phosphorylates and activates IRD5
4 ATP + KEY:IRD5 dimer:KEY => KEY:Phospho IRD5 dimer:KEY + 4 ADP
Compartment: cytosol
Enzyme or catalyst: UEV1A:BEN:IAP2:UBI-P63E:TAB2:Phospho TAK1, protein serine/threonine kinase activity (active unit: TAB2:Phospho TAK1) (EC 2.7.11.-)
IRD5 is phosphorylated and activated by phosphorylated TAK1 kinase at residues Thr217 and Ser221 in the activation loop.
Where:
  KEY:IRD5 dimer:KEY = complex of 2 KEY, IRD5 dimer
  IRD5 dimer = complex of 2 IKKbeta
  KEY:Phospho IRD5 dimer:KEY = complex of Phospho IRD5 dimer, 2 KEY
  Phospho IRD5 dimer = complex of 2 Phospho IRD5 (IKKbeta)
  Phospho IRD5 (IKKbeta): with O-phospho-L-threonine at 217, O-phospho-L-serine at 221
PMID: 14519762
Leads on, in another pathway, to: Activated IkappaB kinase (IKK) complex, Phospho IRD5:KEY dimer, phosphorylates REL in the PGN:PGRP-LC/LE receptor 'signalling complex'; Activated Phospho IRD5:KEY dimer phosphorylates REL in the monomeric PGN:PGRP-LE oligomer receptor 'signalling complex' (in Activated IkappaB kinase (IKK) complex, Phospho IRD5:KEY dimer, phosphorylates REL in the PGN:PGRP-LC/LE receptor 'signalling complex'); Activated Phospho IRD5:KEY dimer phosphorylates REL in the PGN:PGRP-LC oligomer receptor 'signalling complex' (in Activated IkappaB kinase (IKK) complex, Phospho IRD5:KEY dimer, phosphorylates REL in the PGN:PGRP-LC/LE receptor 'signalling complex')

(6) HEP is phosphorylated and activated by Phospho TAK1:TAB2 kinase complex
2 ATP + HEP => Phospho HEP + 2 ADP
Compartment: cytosol
Enzyme or catalyst: UEV1A:BEN:IAP2:UBI-P63E:TAB2:Phospho TAK1, protein serine/threonine kinase activity (active unit: TAB2:Phospho TAK1) (EC 2.7.11.-)
MAP kinase kinase orthologue, the dual specificity kinase Hemipterous (HEP), is phosphorylated and activated in its activation loop at residues Ser348 and Thr352 by the MAP kinase kinase kinase orthologue, phosphorylated TAK1.
Where:
  Phospho HEP: with O-phospho-L-serine at 348, O-phospho-L-threonine at 352
Leads on, in another pathway, to: Scaffolding protein CKA binds BSK and phosphorylated HEP kinases (in Formation of the cytosolic BSK 'scaffolding complex')

Members (11): Diap2, IKKbeta, RpL40, RpS27A, Tab2, Tak1, Ubi-p63E, Uev1A, ben, hep, key